Curated chemical-gene interactions, Comparative Toxicogenomics Database
Organism: Homo sapiens

Interactions in context:
- the compound inhibits the reaction [GSTA3 protein results in increased metabolism of 1-chloro-2,4-dinitrobenzene-glutathione conjugate] (PMID 23769903)
- the compound inhibits the reaction [GSTP1 protein results in increased metabolism of 1-chloro-2,4-dinitrobenzene-glutathione conjugate] (PMID 23769903)
- Ethacrynic Acid inhibits the reaction [the compound inhibits the reaction [GSTP1 protein results in increased metabolism of 1-chloro-2,4-dinitrobenzene-glutathione conjugate]] (PMID 23769903)

Compound: Chlorophyllides (MeSH D002735)
